Type: protein
Organism: Homo sapiens

Curated causal relations that act on it:
1. WNK1 (Serine/threonine-protein kinase WNK1) up-regulates [this protein] by phosphorylation at Thr185 (TRNKVRKtFVGTPCW), Ser325 (VRRVPGSsGRLHKTE).
  Evidence (PMID 17190791; Homo sapiens): Activation of wnk1 coincides with the phosphorylation and activation of two wnk1 substrates, namely, the protein kinases ste20/sps1-related proline alanine-rich kinase (spak) and oxidative stress response kinase-1 (osr1)
2. WNK4 (Serine/threonine-protein kinase WNK4) up-regulates the activity of [this protein] by phosphorylation.
  Evidence (PMID 22342722; Homo sapiens): In addition, WNK4 phosphorylates and activates Ste20-type kinases SPAK and OSR1, which in turn phosphorylate and activate NCC [ xref ; xref ]. Later studies also indicate that WNK4 phosphorylates and activates Ste20-type kinases SPAK and OSR1, which in turn phosphorylates and activates NCC ; ].

Regulated entity: OXSR1
Identifier: O95747
Protein name: Serine/threonine-protein kinase OSR1